Immune regulatory activity of TCM formula ZQT in TME
Ze-Qi-Tang Formula Induces Granulocytic Myeloid-Derived Suppressor Cell Apoptosis via STAT3/S100A9/Bcl-2/Caspase-3 Signaling to Prolong the Survival of Mice with Orthotopic Lung Cancer. Zi-hang Xu, et al. Mediators Inflamm. 2021;2021:8856326. PMC8035014, F8

The immune regulatory activity of TCM formula ZQT in TME. ZQT induces the apoptosis of G-MDSCs via the STAT3/S100A9/Bcl-2/caspase-3 signaling pathway, resulting in a significant decrease in G-MDSCs and their immunosuppressive activity, consequently promoting the infiltration and killing activity of CD8+ T cells, leading to the inhibition of the proliferation of tumor cells.

Candidate Homo sapiens genes, from OCR of the figure and alias matching: IFNG, STAT3, GMDS
Candidate Mus musculus genes, from OCR of the figure and alias matching: Ifng, Stat3, Gmds
